Curated chemical-gene interactions, Comparative Toxicogenomics Database
Organism: Danio rerio

The compound results in decreased expression of mRNA:
- mbpa (PMID 24262764)

Effects on cell and tissue processes:
- the compound results in decreased blood circulation, in Blood Vessels (PMID 24262764)

Compound: tyrphostin A23 (MeSH C060641)
